1,2-diacylglycerol
Mus musculus, Comparative Toxicogenomics Database, MeSH C011439

Interactions in context:
- Cycloheximide inhibits the reaction [IGF1 protein affects the metabolism of 1,2-diacylglycerol] (PMID 2120207)
- IGF1 protein affects the metabolism of 1,2-diacylglycerol (PMID 2120207)
